Text mining of the figure suggests these Homo sapiens genes: SHH, STAT3, GLI1, FOXM1

Caption: Molecular mechanisms of S1P induced rat PASMCs proliferation/migration and pulmonary arterial remodeling. S1P upregulated Hh pathway ligand Shh expression by activating STAT3, which caused Gli1 upregulation and nuclear translocation. Activation of Gli1 increased FoxM1 expression and therefore led to PASMCs proliferation/migration and pulmonary arterial remodeling. FoxM1: Forkhead box M1; Gli1: Glioma-associated oncogene homolog 1; Hh: Hedgehog; Hh R: Hedgehog receptor; PASMC: Pulmonary artery smooth muscle cell; S1P: Sphingosine-1-phosphate; S1PR: Sphingosine-1-phosphate receptor; Shh: Sonic hedgehog; STAT3: Signal transducer and activator of transcription 3
Paper: Sphingosine-1-phosphate induces pulmonary artery smooth muscle cell proliferation, migration and pulmonary arterial remodeling by modulating sonic hedgehog signaling effector FoxM1. Xin Yan, et al. Chin Med J (Engl). 2026 Mar 20;139(9). PMC13120570, F8
Pathway figure: Molecular mechanisms of S1P induced rat PASMCs proliferation/migration and pulmonary arterial remodeling
